Reaction: sn-glycero-3-phospho-(1'-rac-glycerol) + tetradecanoate = 2-Acyl-sn-glycero-3-phosphoglycerol tetradecanoyl + H2O
Not balanced or not checked.
Compounds:
- sn-glycero-3-phospho-(1'-rac-glycerol) (MNXM1106891; chebi:84515), C6H14O8P, charge -1, SMILES O=P([O-])(OCC(O)CO)OC[C@H](O)CO
- tetradecanoate (MNXM314; chebi:30807), C14H27O2, charge -1, SMILES CCCCCCCCCCCCCC(=O)[O-]
- 2-Acyl-sn-glycero-3-phosphoglycerol tetradecanoyl (MNXM146503; seedM:cpd15344)
- H2O (WATER; mnx:WATER), H2O, charge 0, SMILES [H]O[H]

The same reaction in each source database:
- ModelSEED: H2O + 2-Acyl-sn-glycero-3-phosphoglycerol tetradecanoyl = H+ + Glycerophosphoglycerol + Myristic acid

Names: Lysophospholipase L2 (2-acylglycerophosphoglycerol, n-C14:0); LPLIPAL2G140; lysophospholipase
EC numbers: 3.1.1.5 (lysophospholipase)
Source identifiers: ModelSEED rxn08846
MetaNetX MNXR135886
